Organism: Homo sapiens

Causal relations, from stimulus to outcome:
- CREB1 (Cyclic AMP-responsive element-binding protein 1) increases the expression of CEBPB by transcriptional regulation (indirect).
  Evidence (PMID 14593102; Mus musculus, MEF cell): Expression of constitutively active CREB strongly activated C/EBPbeta promoter-reporter genes, induced expression of endogenous C/EBPbeta, and caused adipogenesis in the absence of the hormonal inducers normally required
- CREB1 increases the expression of IL10 by transcriptional regulation (indirect).
  Evidence (PMID 10540320; Homo sapiens): Our data suggest that intracellular cAMP may directly affect expression of the immunoregulatory cytokine IL-10 in monocytic cells via activation of the eukaryotic transcription factors CREB-1 and ATF-1 and their binding to CRE1 and CRE4 in the upstream enhancer of the IL-10 promoter
- ATF1 (Cyclic AMP-dependent transcription factor ATF-1) increases the expression of IL10 by transcriptional regulation (indirect).
  Evidence (PMID 10540320; Homo sapiens): Our data suggest that intracellular cAMP may directly affect expression of the immunoregulatory cytokine IL-10 in monocytic cells via activation of the eukaryotic transcription factors CREB-1 and ATF-1 and their binding to CRE1 and CRE4 in the upstream enhancer of the IL-10 promoter
- PAMPs (stimulus) up-regulates the activity of TLR4 (indirect).
  Evidence (PMID 19946286; Homo sapiens, macrophage): The lipopolysaccharide (LPS) of Gram negative bacteria is a wellknown inducer of the innate immune response1. Toll-like receptor (TLR) 4 and myeloid differentiation factor 2 (MD-2) form a heterodimer that recognizes a common pattern in structurally diverse LPS molecules.
- TLR4 (Toll-like receptor 4) up-regulates the activity of TLR4 by binding.
  Evidence (PMID 22664090; Mus musculus): To initiate the innate immune response, Toll-like receptors (TLRs) associate with cytoplasmic adaptor proteins through TIR (Toll/interleukin-1 receptor) domain interactions. The four principal signaling adaptor proteins include MyD88, MAL, TRIF and TRAM, and the fifth protein SARM, involved in negative regulation of TLR pathways, is usually considered a part of the TIR domain-containing adaptor protein group
- TLR4 up-regulates TLR4 by binding.
  Evidence (PMID 24352680; Homo sapiens): Upon activation, tlrs hetero- or homodimerize inducing the recruitment of adaptor proteins via the cytoplasmic tir domain
- TLR4 up-regulates the activity of MYD88 by binding.
  Evidence (PMID 22664090; Mus musculus): To initiate the innate immune response, Toll-like receptors (TLRs) associate with cytoplasmic adaptor proteins through TIR (Toll/interleukin-1 receptor) domain interactions. The four principal signaling adaptor proteins include MyD88, MAL, TRIF and TRAM, and the fifth protein SARM, involved in negative regulation of TLR pathways, is usually considered a part of the TIR domain-containing adaptor protein group
- TLR4 up-regulates the activity of MAP3K8 (indirect).
  Evidence (PMID 16484370; Mus musculus): Our findings indicate that the Tpl2/MEK/ERK signaling module is a master regulator of ERK-dependent gene expression downstream of TLRs in different hemopoietic cells
- TLR4 up-regulates the activity of TICAM1 by binding.
  Evidence (PMID 22664090; Mus musculus): To initiate the innate immune response, Toll-like receptors (TLRs) associate with cytoplasmic adaptor proteins through TIR (Toll/interleukin-1 receptor) domain interactions. The four principal signaling adaptor proteins include MyD88, MAL, TRIF and TRAM, and the fifth protein SARM, involved in negative regulation of TLR pathways, is usually considered a part of the TIR domain-containing adaptor protein group
- TLR4 up-regulates the activity of ERK1/2 (protein family) by phosphorylation.
  Evidence (PMID 28137827; Homo sapiens): Binding of S100A9 to TLR4 stimulates the phosphorylation of JNK, ERK1/2, and p38 MAPK, which leads to the activation of c-Jun, CREB, and NF-κB. Activation of neutrophils by S100A9 also proceeds via p38 MAPK, JNK, and ERK1/2 phosphorylation.
- CEBPB (CCAAT/enhancer-binding protein beta) increases the expression of IL10 by transcriptional regulation (indirect).
  Evidence (PMID 12493739; Homo sapiens): The C/EBP5 motif, which is located between the TATA-box and the translation start point, is essential for the C/EBP-mediated constitutive and most of the cAMP-stimulated expression as its mutation nearly abolished IL-10 promoter activity. Our results suggest a dominant role of C/EBP transcription factors relative to CREB/ATF in tissue-specific and differentiation-dependent IL-10 transcription
- MAP3K8 (Mitogen-activated protein kinase kinase kinase 8) up-regulates the activity of ERK1/2 (protein family) (indirect).
  Evidence (PMID 16484370; Mus musculus, B-lymphocyte, macrophage): Mitogen-activated protein 3 kinase Tpl2, levels of which are markedly reduced in nfkb1(-/-) cells, is required for extracellular signal-regulated kinase (ERK) activation in bone marrow-derived macrophages and B cells stimulated with diverse TLR ligands
- MYD88 (Myeloid differentiation primary response protein MyD88) up-regulates the activity of TRAF3 by binding.
  Evidence (PMID 16306937; Mus musculus, myeloid cell line): Using MyD88 as a prototypical adaptor, we identified TNF receptor-associated factor 3 (TRAF3) as a new component of TIR signalling complexes that is recruited along with TRAF6.
- ERK1/2 (protein family: MAPK3, MAPK1) up-regulates the quantity of IL10 (indirect).
  Evidence (PMID 26208884; Mus musculus, bone marrow-derived macrophage): The mitogen activated protein kinases ERK1/2 play an important role in response to toll like receptor (TLR) activation and cytokine production, including IL-10 and IL-12.
- ERK1/2 (protein family) up-regulates the activity of CEBPB by phosphorylation at Thr235 (SSSSPPGtPSPADAK).
  Evidence (PMID 19723873; Homo sapiens, lung cancer cell): Phosphorylation of cebpb at thr(235) peaked at 16 hours in il-1beta-stimulated cells. The mek inhibitor u0126 inhibited this phosphorylation and reduced mmp-1 gene induction.
- TRAF3 (TNF receptor-associated factor 3) increases the expression of IL10 by transcriptional regulation (indirect).
  Evidence (PMID 16306937; Mus musculus): TRAF3 is essential for the induction of type I interferons (IFN) and the anti-inflammatory cytokine interleukin-10 (IL-10), but is dispensable for expression of pro-inflammatory cytokines.

Genes: ATF1, CEBPB, CREB1, IL10, MAP3K8, MAPK1, MAPK3, MYD88, TICAM1, TLR4, TRAF3

Pathway: Monocyte: IL10 transcriptional regulation
SIGNOR pathway: SIGNOR-MonoIL10TR